dCTP (Homo sapiens): relations recorded in Recon X
The pairs below are inferred automatically from reactions and complexes. Any citations are for those, not for the pair itself.

dCTP is produced from CDP(3-) [PMID 10462544, 11912132]; CTP(4-) [PMID 6121703, 8074691]; UDP(3-) [PMID 10462544, 11912132]; dCDP(3-) [PMID 7050910, 9099850, 10462544, 11912132]; thioredoxin dithiol [PMID 6121703, 8074691].
dCTP is used to produce ATP(4-) [PMID 7050910, 9099850]; CDP(3-) [PMID 10462544, 11912132]; CTP(4-) [PMID 6121703, 8074691]; UDP(3-) [PMID 10462544, 11912132]; dCDP(3-) [PMID 7050910, 9099850, 10462544, 11912132]; thioredoxin dithiol [PMID 6121703, 8074691].
dCTP reacts with 2'-deoxycytosine 5'-monophosphate(2-) [PMID 10462544, 11912132]; ADP [PMID 7050910, 9099850]; cytidine 5'-monophosphate(2-) [PMID 10462544, 11912132]; thioredoxin disulfide [PMID 6121703, 8074691]; uridine 5'-monophosphate(2-) [PMID 10462544, 11912132].